Organism: Yersinia pseudotuberculosis serotype I (strain IP32953)

Sub-pathway: UDP-4-deoxy-4-formamido-beta-L-arabinose from UDP-alpha-D-glucuronate
Step 1 of 3: Bifunctional polymyxin resistance protein ArnA, gene arnA (YPTB2328), UniProt Q93PD8, EC 2.1.2.13, 1.1.1.305
  UDP-alpha-D-glucuronate + NAD(+) = UDP-beta-L-threo-pentopyranos-4-ulose + CO2 + NADH [RHEA:24702]
  UDP-4-amino-4-deoxy-beta-L-arabinose + (6R)-10-formyltetrahydrofolate = UDP-4-deoxy-4-formamido-beta-L-arabinose + (6S)-5,6,7,8-tetrahydrofolate + H(+) [RHEA:24706]
  Function: Bifunctional enzyme that catalyzes the oxidative decarboxylation of UDP-glucuronic acid (UDP-GlcUA) to UDP-4-keto-arabinose (UDP-Ara4O) and the addition of a formyl group to UDP-4-amino-4-deoxy-L-arabinose (UDP-L-Ara4N) to form UDP-L-4-formamido-arabinose (UDP-L-Ara4FN). The modified arabinose is attached to lipid A and is required for resistance to polymyxin and cationic antimicrobial peptides.
  Evidence for the pathway: by sequence model
Step 2 of 3: UDP-4-amino-4-deoxy-L-arabinose--oxoglutarate aminotransferase, gene arnB (YPTB2330), UniProt Q7BF87, EC 2.6.1.87
  UDP-4-amino-4-deoxy-beta-L-arabinose + 2-oxoglutarate = UDP-beta-L-threo-pentopyranos-4-ulose + L-glutamate [RHEA:24710]
  Cofactors: pyridoxal 5'-phosphate
  Function: Catalyzes the conversion of UDP-4-keto-arabinose (UDP-Ara4O) to UDP-4-amino-4-deoxy-L-arabinose (UDP-L-Ara4N). The modified arabinose is attached to lipid A and is required for resistance to polymyxin and cationic antimicrobial peptides.
  Evidence for the pathway: by sequence model
Step 3 of 3: Bifunctional polymyxin resistance protein ArnA, gene arnA (YPTB2328), UniProt Q93PD8, EC 2.1.2.13, 1.1.1.305
  UDP-alpha-D-glucuronate + NAD(+) = UDP-beta-L-threo-pentopyranos-4-ulose + CO2 + NADH [RHEA:24702]
  UDP-4-amino-4-deoxy-beta-L-arabinose + (6R)-10-formyltetrahydrofolate = UDP-4-deoxy-4-formamido-beta-L-arabinose + (6S)-5,6,7,8-tetrahydrofolate + H(+) [RHEA:24706]
  Evidence for the pathway: by sequence model

Pathway: UDP-4-deoxy-4-formamido-beta-L-arabinose biosynthesis (nucleotide-sugar biosynthesis) in Yersinia pseudotuberculosis serotype I (strain IP32953).
